SLF transport in Acinetobacter baumannii AYE
Subsystem of iCN718, a genome-scale metabolic model of Acinetobacter baumannii AYE. It holds 1 reaction and 4 genes.

- ATP C10H12N5O13P3 [cytosol] + H2O [cytosol] + Sulfate [extracellular space] => ADP C10H12N5O10P2 [cytosol] + H+ [cytosol] + Phosphate [cytosol] + Sulfate [cytosol]. Sulfate transport via ABC system (EC 3.6.3.25), encoded by ABAYE_RS05150 and ABAYE_RS05140 and ABAYE_RS05160 and ABAYE_RS05145.

Genes: ABAYE_RS05150, ABAYE_RS05140, ABAYE_RS05160, ABAYE_RS05145